# GCKR
Organism: Homo sapiens
Identifier: Q14397
Protein name: Glucokinase regulatory protein

Regulation collected from pathway and interaction resources:
1. Signalling regulators without a cited paper, each activates GCKR: AAAS, NUP153, NUP155, NUP188, NUP205, NUP210, NUP214, NUP35, NUP42, NUP43, NUP50, NUP85, NUP88, NUP93, NUP98, POM121, RAE1, RANBP2, SEH1L, TPR [Wang]
2. FOSL2 (Fos-related antigen 2) induces transcription of GCKR [ExTRI, NTNU.Curated; PMID 23482931]
3. SOX4 (Transcription factor SOX-4) induces transcription of GCKR [ExTRI, NTNU.Curated; PMID 23482931]
4. Small molecules without a cited paper, each acts on GCKR: 3385, 41867 [CancerDrugsDB]
5. Binding partners, no direction known: GCKR [HINT, NetPath; PMID 24226772, 24405172, 24405213, 24611879, 25001129, 25914941, 16914735]

Intercellular roles and location: intracellular, transmembrane
NetPath pathways: Wnt